Type: chemical
Organism: Homo sapiens

Targets:
[this chemical] down-regulates ADRA1A by chemical inhibition. Other
[this chemical] down-regulates ADRA1D by chemical inhibition. Other
[this chemical] down-regulates HTR1A by chemical inhibition. Other

Regulator: 8-[2-[4-(2-methoxyphenyl)-1-piperazinyl]ethyl]-8-azaspiro[4.5]decane-7,9-dione
Identifier: CHEBI:92539